N-Ethylglycine (cpd08544) in ModelSEED biochemistry

formula C4H9NO2, charge 0, mass 103.0; SMILES CC[NH2+]CC(=O)[O-]; InChIKey YPIGGYHFMKJNKV-UHFFFAOYSA-N

Synonyms: (ethylammonio)acetate; (ethylazaniumyl)acetate; 2-(ethylazaniumyl)acetate

KEGG C11735; MetaCyc CPD-10490; ChEBI 57440; BiGG egly

Formed in:
- H2O + Monoethylglycinexylidide <=> H+ + 2,6-DMA + N-Ethylglycine (rxn12033, EC 3.1.1.1)
Consumed in:
- H2O + O2 + N-Ethylglycine => H2O2 + Glyoxalate + Ethylamine (rxn04094, EC 1.4.3.19)